GLUL (Homo sapiens): relations recorded in HumanCyc
Pathway Commons derived these pairs by rule from the database's reactions. Any PMIDs belong to those reactions, and may not test the pair.

GLUL catalyses a step that follows the step catalysed by AADAT [PMID 8551033, 9359847, 12126930, 18620547, 19895308]; AASS [PMID 235294, 1169916, 8551033, 9359847, 10775527, 19895308]; ADA [PMID 280136, 3182793, 6947796, 8551033, 9359847, 12381379 and 4 more]; ADAT1 [PMID 8551033, 9359847]; AICDA [PMID 8551033, 9359847, 11727199]; ALDH4A1 [PMID 3944130, 8551033, 8621661, 9359847, 19895308, 22516612]; AMPD1 [PMID 1400401, 1429593, 2345176, 8551033, 9359847, 9857047 and 2 more]; AMPD2 [PMID 1400401, 1429593, 2345176, 7646062, 8551033, 9359847 and 4 more]; AMPD3 [PMID 1400401, 1429593, 2345176, 8551033, 9359847, 9857047 and 2 more]; AOC1 [PMID 2051998, 3111885, 8144586, 8551033, 8920635, 9119395 and 10 more]; AOC2 [PMID 4156831, 8255365, 8551033, 8920635, 9359847, 9653080 and 8 more]; AOC3 [PMID 2051998, 3111885, 4156831, 7040832, 8255365, 8551033 and 19 more]; ASNS [PMID 2564390, 2886907, 8551033, 9359847, 16267323, 18005987 and 1 more]; ASPDH [PMID 8551033, 9359847]; ASPG [PMID 8551033, 9359847, 28542249]; ASRGL1 [PMID 8551033, 9359847, 19839645]; BCAT1 [PMID 6933702, 8551033, 9165094, 9359847, 16141215, 16267323 and 2 more]; BCAT2 [PMID 6933702, 8551033, 9359847, 11170829, 19895308]; BTD [PMID 8551033, 9359847]; CAD [PMID 19472, 4684686, 8551033, 8619816, 9359847, 16267323 and 2 more]; CDA [PMID 7923172, 8001985, 8422236, 8551033, 9359847, 14744791 and 4 more]; CISD1 [PMID 8551033, 9359847, 19895308, 36194135]; CTH [PMID 6461656, 8551033, 9359847, 10212249, 10727430, 15189131 and 2 more]; CTPS1 [PMID 8551033, 9359847, 10899599, 16179339, 16267323, 16820675 and 2 more]; CTPS2 [PMID 8551033, 9359847, 10899599, 16179339, 16267323, 16820675 and 2 more].
GLUL catalyses a step that follows the step catalysed by DAO [PMID 8551033, 9359847, 16616139]; DCTD [PMID 7642519, 7685356, 8448179, 8551033, 9359847, 16267323 and 1 more]; F13A1 [PMID 8551033, 9359847, 21742792]; F13B [PMID 8551033, 9359847, 21742792]; FAAH [PMID 8551033, 9122178, 9359847, 9822713]; FAAH2 [PMID 8551033, 9359847, 17015445]; FTCD [PMID 7901203, 8551033, 9359847, 10773664, 12815595, 14697341 and 3 more]; GDA [PMID 2372926, 3966794, 8551033, 9359847, 10075721, 16267323 and 3 more]; GFPT1 [PMID 1460020, 8551033, 9359847, 10198162, 11842094, 16267323 and 3 more]; GFPT2 [PMID 1460020, 8551033, 9359847, 10198162, 11842094, 16267323 and 3 more]; GGT5 [PMID 9080, 19463, 2573352, 8551033, 8813074, 9359847 and 8 more]; GLS [PMID 10719215, 19895308]; GLS2 [PMID 17267261, 19895308]; GMPS [PMID 7706277, 8089153, 8551033, 9359847, 16267323, 18005987 and 2 more]; GNPDA1 [PMID 8551033, 9359847, 9438414, 9714720, 12616532, 12965206 and 2 more]; GNPDA2 [PMID 8551033, 9359847, 9438414, 9714720, 12616532, 12965206 and 2 more]; GOT1 [PMID 2225456, 2241899, 3346220, 6930651, 7113743, 7460273 and 8 more]; GOT1L1 [PMID 8551033, 9359847, 19895308]; GOT2 [PMID 8551033, 9359847, 17442055, 19895308, 21998747]; GPT [PMID 1931970, 8551033, 9359847, 11863375, 19895308]; GPT2 [PMID 8551033, 9359847, 11863375, 19895308]; HAL [PMID 8530107, 8551033, 9359847, 15806399, 16267323, 18005987]; HMBS [PMID 2875434, 6769048, 7354069, 8551033, 9359847, 12773194 and 2 more]; IL4I1 [PMID 8551033, 9359847]; KYAT1 [PMID 7883047, 8551033, 8908429, 9359847, 10559215, 10756023 and 4 more].
GLUL catalyses a step that follows the step catalysed by KYAT3 [PMID 8551033, 9359847, 19895308]; LOX [PMID 8551033, 9359847]; LOXL1 [PMID 8551033, 9359847]; LOXL2 [PMID 8551033, 9359847]; LOXL3 [PMID 8551033, 9359847]; LOXL4 [PMID 8551033, 9359847]; MAOA [PMID 2764901, 3996536, 4156831, 6408492, 8255365, 8551033 and 13 more]; MAOB [PMID 3996536, 4156831, 8255365, 8551033, 8920635, 9359847 and 9 more]; NADSYN1 [PMID 8551033, 9359847, 12547821, 16267323, 18005987, 19895308]; NIT2 [PMID 8551033, 9359847]; NTAN1 [PMID 8551033, 9359847, 21375249]; NTAQ1 [PMID 8551033, 9359847, 19560421]; OPLAH [PMID 8551033, 9359847, 9516961, 9751079, 16267323, 18005987 and 2 more]; PADI1 [PMID 8551033, 9359847, 12416996]; PADI2 [PMID 8551033, 9359847, 12392711]; PADI3 [PMID 8551033, 9359847, 11069618]; PADI4 [PMID 8551033, 9359847, 10488123]; PADI6 [PMID 8551033, 9359847, 12654293, 15087120]; PFAS [PMID 8110788, 8551033, 9359847, 16267323, 18005987, 18388293 and 1 more]; PNPO [PMID 6380540, 8551033, 9359847, 12824491, 15182361, 16267323 and 1 more]; PPAT [PMID 762062, 4348202, 4726295, 8106516, 8380692, 8551033 and 6 more]; PSAT1 [PMID 8551033, 9359847, 12633500, 19895308]; QPCT [PMID 8551033, 9359847, 12196024]; RHAG [PMID 8551033, 9359847]; RHBG [PMID 1417776, 8551033, 8595899, 9359847, 10444453, 10852913 and 7 more].
GLUL catalyses a step that follows the step catalysed by RHCG [PMID 8551033, 9359847, 10852913, 11024028, 11062476, 15284342 and 2 more]; SDS [PMID 8551033, 9359847, 12361482, 18342636]; SDSL [PMID 8551033, 9359847, 18342636]; SLC1A1 [PMID 7914198, 8551033, 9359847, 11242046, 14530974, 16116111 and 4 more]; SLC1A2 [PMID 7521911, 8551033, 9359847, 11242046, 14530974, 14730707 and 5 more]; SLC1A3 [PMID 8551033, 9359847, 11242046, 14730707, 16116111, 16267323 and 3 more]; SLC1A6 [PMID 8551033, 9359847, 11242046, 14530974, 16116111, 16267323 and 3 more]; TAT [PMID 6128088, 7999802, 8551033, 9359847, 16267323, 16602095 and 4 more]; TGM1 [PMID 8551033, 9359847, 10196183, 10411887]; TGM2 [PMID 8551033, 9359847]; TGM3 [PMID 8551033, 9359847]; TGM4 [PMID 8551033, 9359847]; TGM5 [PMID 8551033, 9359847]; TGM6 [PMID 8551033, 9359847]; TGM7 [PMID 8551033, 9359847]; UPB1 [PMID 8551033, 9359847, 10989446, 11508704, 15385443, 16267323 and 1 more].
GLUL catalyses a step that precedes the step catalysed by ASNS [PMID 2564390, 2886907, 8551033, 9359847, 16267323, 18005987]; CAD [PMID 19472, 4684686, 8551033, 8619816, 9359847, 16267323 and 1 more]; CARNS1 [PMID 19895308, 20097752]; CTPS1 [PMID 8551033, 9359847, 10899599, 16179339, 16267323, 16820675 and 1 more]; CTPS2 [PMID 8551033, 9359847, 10899599, 16179339, 16267323, 16820675 and 1 more]; GFPT1 [PMID 1460020, 8551033, 9359847, 10198162, 11842094, 16267323 and 2 more]; GFPT2 [PMID 1460020, 8551033, 9359847, 10198162, 11842094, 16267323 and 2 more]; GLS [PMID 8551033, 9359847, 10719215]; GLS2 [PMID 8551033, 9359847, 17267261]; GMPS [PMID 7706277, 8089153, 8551033, 9359847, 16267323, 18005987 and 1 more]; KYAT1 [PMID 7883047, 8294935, 8551033, 9359847, 15364907, 16267323 and 2 more]; NADSYN1 [PMID 8551033, 9359847, 12547821, 16267323, 18005987]; PFAS [PMID 8110788, 8551033, 9359847, 16267323, 18005987, 18388293]; PPAT [PMID 762062, 4348202, 4726295, 8106516, 8380692, 8551033 and 5 more]; QARS1 [PMID 8078941, 8551033, 9359847, 16267323, 18005987]; SLC32A1 [PMID 19895308].